# SPTLC2 protein (gene SPTLC2, UniProt A5PKM3, BMDBP01362)

Organism: Bos taurus
Type: enzyme
General function: Coenzyme transport and metabolism

## Associated metabolites
Pyridoxal 5'-phosphate